1-Hydro-1,1a-dihydroxy-9-fluorenone (cpd14978) in ModelSEED biochemistry

formula C13H10O3, charge 0, mass 214.0; SMILES O=C1c2ccccc2C2=CC=C[C@@H](O)[C@]12O; InChIKey CZWUUOGKBHOBEC-YPMHNXCESA-N

Synonyms: 1,10-dihydro-1,10-dihydroxyfluoren-9-one

KEGG C16262; MetaCyc 110-DIHYDRO-110-DIHYDROXYFLUOREN-9-ONE

Formed in:
- O2 + 2 H+ + 9-Fluorenone => 1-Hydro-1,1a-dihydroxy-9-fluorenone (rxn07606, EC 1.14.12.-)
- NADH + O2 + H+ + 9-Fluorenone => NAD + 1-Hydro-1,1a-dihydroxy-9-fluorenone (rxn39863)
Consumed in:
- H2O + 1-Hydro-1,1a-dihydroxy-9-fluorenone => 3 H+ + 2,3-Dihydroxy-2'-carboxybiphenyl (rxn07607, EC 1.3.-.-)
- H2O + NAD + 1-Hydro-1,1a-dihydroxy-9-fluorenone => NADH + 2 H+ + 2,3-Dihydroxy-2'-carboxybiphenyl (rxn23793)